sulochrin:oxygen oxidoreductase (cyclizing, (+)-specific)
KEGG reaction R00060

Equation:
Oxygen + 2 Sulochrin <=> 2 (+)-Bisdechlorogeodin + 2 H2O

Compounds:
  H2O (C00001, H2O)
  Oxygen (C00007, O2)
  Sulochrin (C00495, C17H16O7)
  (+)-Bisdechlorogeodin (C03036, C17H14O7)

Substrate-product pairs:
  Sulochrin / (+)-Bisdechlorogeodin (RC02323)

Enzymes:
  sulochrin oxidase [(+)-bisdechlorogeodin-forming] (EC 1.21.3.4)

Cross-references:
  RHEA: 24095
